Signed pathway graph from NCI-PID. Organism: Homo sapiens.

IKBKB is released or formed from IKK complex
IKBKB activates or gives rise to (+) NF-kappa-B/RelA
NF-kappa-B/RelA activates or gives rise to (+) NF-kappa-B/RelA
NF-kappa-B/RelA promotes (+) cytokine secretion (process)
IKBKG is released or formed from IKK complex
SHIP inhibits (-) PRKCB
Ca++ activates or gives rise to (+) NFATC2
Ca++ activates transcription of (+) Cytokine
GTP activates or gives rise to (+) GDP; HRAS/GTP
HRAS/GDP activates or gives rise to (+) GDP; HRAS/GTP
PI-4-5-P2 activates or gives rise to (+) PIP3; DAG
PIP3 activates or gives rise to (+) Ca2+
Phosphotidylcholine activates or gives rise to (+) Choline; Phosphatidic acid
Antigen/IgE/Fc epsilon R1 is a complex of Antigen, IGHE, Fc epsilon R1, LYN, SYK
Antigen/IgE/Fc epsilon R1 activates or gives rise to (+) NFATC2
NFATC2 activates transcription of (+) Cytokine
Sphingosine-1-phosphate activates or gives rise to (+) S1P1; Ca2+
Ca2+ activates or gives rise to (+) PRKCB; FAK
S1P1 promotes (+) positive regulation of cell migration (process)
Cyclosporin A represses transcription of (-) Cytokine
Fc epsilon R1/FcgammaRIIB is a complex of FCGR2B, Fc epsilon R1
Fc epsilon R1/FcgammaRIIB/SHIP is a complex of SHIP, Fc epsilon R1/FcgammaRIIB
Antigen/IgE/Fc epsilon R1/Fyn is a complex of Antigen/IgE/Fc epsilon R1, FYN
Antigen/IgE/Fc epsilon R1/Fyn activates or gives rise to (+) PLD2
PLD2 activates or gives rise to (+) Phosphatidic acid
Phosphatidic acid activates or gives rise to (+) DAG
MAP2K7 activates or gives rise to (+) MAP2K4
PKC activates or gives rise to (+) ITK
PPAP2A activates or gives rise to (+) DAG
RasGAP/p62DOK is a complex of DUSP1, Glucocorticoid Dexamethasone, RASA1, DOK1
Fc epsilon R1/FcgammaRIIB/SHIP/RasGAP/p62DOK is a complex of Fc epsilon R1/FcgammaRIIB/SHIP, RasGAP/p62DOK
Fc epsilon R1/FcgammaRIIB/SHIP/RasGAP/p62DOK inhibits (-) RAF1
calcium-dependent protein kinase C activity activates or gives rise to (+) ITK
Antigen/IgE/Fc epsilon R1/LYN/SYK is a complex of Antigen, IGHE, Fc epsilon R1, LYN, SYK
Antigen/IgE/Fc epsilon R1/LYN/SYK activates or gives rise to (+) ITK; FAK; Antigen/IgE/Fc epsilon R1/LYN/SYK; VAV1; FER; CBLB; LAT; SHC/GRB2/SOS1; PI3K; PLA2G4A; KLRG1; HS1; CBL; BTK; SPHK1
Antigen/IgE/Fc epsilon R1/LYN/SYK inhibits (-) AP1
KLRG1/SHP2 is a complex of SHP2, KLRG1
KLRG1/SHP2 activates or gives rise to (+) Antigen/IgE/Fc epsilon R1/LYN/SYK
KLRG1/SHIP is a complex of SHIP, KLRG1
KLRG1/SHIP promotes (+) negative regulation of mast cell degranulation (process)
PLA2G4A promotes (+) arachidonic acid secretion (process); regulation of mast cell degranulation (process)
SHC/GRB2/SOS1 activates or gives rise to (+) HRAS/GTP
VAV1 activates or gives rise to (+) PI3K; PLCG1; HRAS/GTP
Antigen/IgE/Fc epsilon R1/LYN/SYK/WIP is a complex of WIP, Antigen/IgE/Fc epsilon R1/LYN/SYK
Antigen/IgE/Fc epsilon R1/LYN/SYK/WIP suppresses (-) degradation (process)
FAK activates or gives rise to (+) PTPN13; PXN
FAK promotes (+) actin cytoskeleton reorganization (process)
PXN promotes (+) regulation of mast cell degranulation (process)
BTK activates or gives rise to (+) HRAS/GTP; AP1; MAPK8; PLCG1
HRAS/GTP activates or gives rise to (+) RAF1; PI3K; PAK2
PAK2 activates or gives rise to (+) MEKK1
MEKK1 activates or gives rise to (+) MAP2K4
MAP2K4 activates or gives rise to (+) MAPK8
MAPK8 activates or gives rise to (+) AP1
PI3K activates or gives rise to (+) BTK
GAB2/PI3K/SHP2 is a complex of Antigen/IgE/Fc epsilon R1/Fyn, SHP2, PI3K, GAB2
GAB2/PI3K/SHP2 activates or gives rise to (+) AKT1
AKT1 promotes (+) regulation of mast cell degranulation (process)
RAF1 activates or gives rise to (+) MAP2K1
PLCG1 activates or gives rise to (+) DAG
LAT activates or gives rise to (+) LAT2
LAT2 activates or gives rise to (+) LAT2; LAT
NTAL/PLCgamma1/GRB2/SLP76/GADs is a complex of Antigen/IgE/Fc epsilon R1, GADs, LCP2, GRB2, PLCG1, LAT2
NTAL/PLCgamma1/GRB2/SLP76/GADs activates or gives rise to (+) PLCG1; DAG
LAT/PLCgamma1/GRB2/SLP76/GADs is a complex of Antigen/IgE/Fc epsilon R1, GADs, LCP2, GRB2, PLCG1, LAT
LAT/PLCgamma1/GRB2/SLP76/GADs activates or gives rise to (+) DAG
DAG activates or gives rise to (+) PRKCB
PRKCB promotes (+) regulation of mast cell degranulation (process)
CHUK is released or formed from PRKCB, IKK complex
MAP2K1 activates or gives rise to (+) MAPK3; MAP2K2
MAP2K2 activates or gives rise to (+) MAPK3; MAP2K2; MAP2K1
MAPK1 activates or gives rise to (+) PLA2G1B; MAPK1; MAPK3
MAPK3 activates or gives rise to (+) PLA2G1B; MAPK1
PLA2G1B promotes (+) arachidonic acid secretion (process)

Genes (53): AKT1, BTK, CBL, CBLB, CHUK, DOK1, DUSP1, FCGR2B, FER, FYN, GAB2, GRAP2, GRB2, HRAS, IGHE, IKBKB, IKBKG, INPP5D, ITK, KLRG1, LAT, LAT2, LCP2, LYN, MAP2K1, MAP2K2, MAP2K4, MAP2K7, MAP3K1, MAPK1, MAPK3, MAPK8, NFATC2, PAK2, PLA2G1B, PLA2G4A, PLCG1, PLD2, PLPP1, PRKCB, PRRT2, PTK2, PTPN11, PTPN13, PXN, RAF1, RASA1, S1PR1, SOS1, SPHK1, SYK, VAV1, WIPF1

Pathway: Fc-epsilon receptor I signaling in mast cells